cellulose degradation locus of feces metagenome (PUL0050)

Experimentally studied polysaccharide utilization locus (dbCAN-PUL).
Substrate: cellulose
Direction: degradation
Organism: feces metagenome
Genome: LT796703 , 70-23956
Loci: SJX74200.1-SJX74219.1
Evidence: fosmid library screen
PMID: 29601586
CAZyme families: GH130_1,GH26,GH3,GH5_4,GH94
Paper: Two new gene clusters involved in the degradation of plant cell wall from the fecal microbiota of Tunisian dromedary. 29601586, PLoS One. 2018 Mar 30;13(3):e0194621. doi: 10.1371/journal.pone.0194621. eCollection 2018.

Dromedaries are capable of digesting plant cell wall with high content of lignocellulose of poor digestibility. Consequently, their intestinal microbiota can be a source of novel carbohydrate-active enzymes (CAZymes). To the best of our knowledge, no data are available describing the biochemical analysis of enzymes in dromedary intestinal microbiota. To investigate new hydrolytic enzymes from the dromedary gut, a fosmid library was constructed using metagenomic DNA from feces of non-domestic adult dromedary camels living in the Tunisian desert. High-throughput functional screening of 13756 clones resulted in 47 hit clones active on a panel of various chromogenic and non-chromogenic glycan substrates. Two of them, harboring multiple activities, were retained for further analysis. Clone 26H3 displayed activity on AZO-CM-cellulose, AZCL Carob galactomannan and Tween 20, while clone 36A23 was active on AZCL carob galactomannan and AZCL barley beta-glucan. The functional annotation of their sequences highlighted original metagenomic loci originating from bacteria of the Bacteroidetes/Chlorobi group, involved in the metabolization of mannosides and beta-glucans thanks to a complete battery of endo- and exo-acting glycoside hydrolases, esterases, phosphorylases and transporters.

Genes in order:

SJX74200.1, 71-1657 (+): CAZyme, CE7
SJX74201.1, 1670-3214 (+): CAZyme, GH5_4
SJX74202.1, 3226-4320 (+): CAZyme, GH26
SJX74203.1, 4342-5499 (+): CAZyme, GH130_1
SJX74204.1, 5578-6921 (+): transporter, TC 2.A.2.3.5
SJX74205.1, 7072-7254 (+): Alpha-galactosidase (EC 3.2.1.22)
SJX74206.1, 7244-9118 (-): FIG00402961: hypothetical protein
SJX74207.1, 9333-11570 (+): CAZyme, GH3
SJX74208.1, 11659-14130 (-): CAZyme, GH94
SJX74209.1, 14222-14671 (-): Transamidase GatB domain protein
SJX74210.1, 14675-15742 (-): Mannose-1-phosphate guanylyltransferase (GDP) (EC 2.7.7.22)
SJX74211.1, 15798-16025 (-): hypothetical protein
SJX74212.1, 16133-16603 (-): hypothetical protein
SJX74213.1, 16629-19214 (-): Recombination inhibitory protein MutS2
SJX74214.1, 19216-20013 (-): Diadenylate cyclase spyDAC,Bacterial checkpoint controller DisA with nucleotide-binding domain
SJX74215.1, 20198-21370 (+): putative purple acid phosphatase
SJX74216.1, 21563-22186 (+): LSU ribosomal protein L3p (L3e)
SJX74217.1, 22190-22816 (+): LSU ribosomal protein L4p (L1e)
SJX74218.1, 22829-23119 (+): LSU ribosomal protein L23p (L23Ae)
SJX74219.1, 23132-23956 (+): LSU ribosomal protein L2p (L8e)